Compound: beta-D-Fructose 2,6-bisphosphate
KEGG compound C00665
Also called: D-Fructose 2,6-bisphosphate

[Properties]
* Formula: C6H14O12P2
* Exact mass: 339.9961
* Mol weight: 340.12

[Reactions]
* beta-D-Fructose 2,6-bisphosphate + H2O <=> D-Fructose 6-phosphate + Orthophosphate (R00763, EC 3.1.3.46)
* beta-D-Fructose 2,6-bisphosphate + H2O <=> beta-D-Fructose 2-phosphate + Orthophosphate (R02730, EC 3.1.3.54)
* beta-D-Fructose 2,6-bisphosphate + H2O <=> beta-D-Fructose 6-phosphate + Orthophosphate (R02731, EC 3.1.3.46)
* ATP + beta-D-Fructose 6-phosphate <=> ADP + beta-D-Fructose 2,6-bisphosphate (R02732, EC 2.7.1.105)
* ATP + D-Fructose 6-phosphate <=> ADP + beta-D-Fructose 2,6-bisphosphate (R13202, EC 2.7.1.105)

[Pathways]
* Fructose and mannose metabolism (map00051)
* Metabolic pathways (map01100)
* AMPK signaling pathway (map04152)
* Glucagon signaling pathway (map04922)
* Central carbon metabolism in cancer (map05230)

[Cross-references]
* PubChem: 3934
* ChEBI: 28602
* PDB-CCD: FDP[PDBj]
* J-GLOBAL: J470.690K
